Organism: Buchnera aphidicola subsp. Cinara cedri (strain Cc)

Sub-pathway: chorismate from D-erythrose 4-phosphate and phosphoenolpyruvate
Step 2 of 7: 3-dehydroquinate synthase, gene aroB (BCc_352), UniProt Q056Z3, EC 4.2.3.4
  7-phospho-2-dehydro-3-deoxy-D-arabino-heptonate = 3-dehydroquinate + phosphate [RHEA:21968]
  Cofactors: Co(2+), Zn(2+), NAD(+)
  Location: Cytoplasm
  Function: Catalyzes the conversion of 3-deoxy-D-arabino-heptulosonate 7-phosphate (DAHP) to dehydroquinate (DHQ).
  Evidence for the pathway: by sequence model
Step 3 of 7: 3-dehydroquinate dehydratase, gene aroQ (BCc_251), UniProt Q057I1, EC 4.2.1.10
  3-dehydroquinate = 3-dehydroshikimate + H2O [RHEA:21096]
  Evidence for the pathway: by sequence model
Step 4 of 7: Shikimate dehydrogenase (NADP(+)), gene aroE (BCc_312), UniProt Q057D3, EC 1.1.1.25
  shikimate + NADP(+) = 3-dehydroshikimate + NADPH + H(+) [RHEA:17737]
  Evidence for the pathway: by sequence model
Step 6 of 7: 3-phosphoshikimate 1-carboxyvinyltransferase, gene aroA (BCc_191), UniProt Q057N6, EC 2.5.1.19
  3-phosphoshikimate + phosphoenolpyruvate => 5-O-(1-carboxyvinyl)-3-phosphoshikimate + phosphate [RHEA:21256]
  Location: Cytoplasm
  Function: Catalyzes the transfer of the enolpyruvyl moiety of phosphoenolpyruvate (PEP) to the 5-hydroxyl of shikimate-3-phosphate (S3P) to produce enolpyruvyl shikimate-3-phosphate and inorganic phosphate.
  Evidence for the pathway: by sequence model
Step 7 of 7: Chorismate synthase, gene aroC (BCc_061), UniProt Q058B0, EC 4.2.3.5
  5-O-(1-carboxyvinyl)-3-phosphoshikimate = chorismate + phosphate [RHEA:21020]
  Cofactors: FMNH2
  Evidence for the pathway: by sequence model

Pathway: chorismate biosynthesis (metabolic intermediate biosynthesis) in Buchnera aphidicola subsp. Cinara cedri (strain Cc).
